Sli15p/Bir1p complex
Organism: Saccharomyces cerevisiae S288C
Source: CYC2008 curated catalogue

Subunits:
BIR1
SLI15

Method: Two-hybrid
References: PMID 16381814